DPB11 (SGD:S000003626)
Organism: Saccharomyces cerevisiae S288C
Type: Gene Ontology causal activity model

Annotated activities:
- DPB11 has DNA polymerase binding; input epsilon DNA polymerase complex [direct assay: PMID 10733584]
- DPB11 acts in mating type switching [mutant phenotype: PMID 21130053]
- DPB11 acts in double-strand break repair via break-induced replication [mutant phenotype: PMID 20516198]
- DPB11 acts in mitotic G2 DNA damage checkpoint signaling [genetic interaction: PMID 18541674]
- DPB11 acts in recombinational repair [direct assay, genetic interaction: PMID 16840526]
- DPB11 acts in DNA replication initiation [mutant phenotype: PMID 10733584, PMID 23629628]
- DPB11 acts in DNA replication checkpoint signaling [mutant phenotype: PMID 10097122]
- DPB11 has protein homodimerization activity [direct assay: PMID 42441399]
- DPB11 has protein kinase activator activity [direct assay: PMID 18922789]
- DPB11 has protein serine/threonine kinase activator activity; input CPX-3621; part of mitotic DNA damage checkpoint signaling [direct assay: PMID 42441399]
- DPB11 has single-stranded DNA binding [direct assay: PMID 42441399]
Other statements:
- DPB11 (located in nucleus) [high throughput direct assay: PMID 22842922]
- DPB11 (located in replication fork) [direct assay: PMID 10733584]
- DPB11 (part of DNA replication preinitiation complex) [mutant phenotype: PMID 17167415]